ADGRL4 (Homo sapiens): relations recorded in Comparative Toxicogenomics Database
Pathway Commons computed the links between genes from records about chemicals. Many just mean that two genes share a chemical or a treatment in the cited papers.

ADGRL4 has its expression controlled by NOG [PMID 27188386]; TGFB1 [PMID 30165855].
ADGRL4 is affected by 17beta-estradiol [PMID 30165855]; 2-palmitoylglycerol [PMID 37199045]; 4,4'-sulfonyldiphenol [PMID 31601247]; CGP 52608 [PMID 28238834]; Zinc deficiency [PMID 18356318]; all-trans-retinoic acid [PMID 21934132]; benzo[a]pyrene [PMID 27901495]; bis(2-ethylhexyl) phthalate [PMID 31163220]; bisphenol A [PMID 30951980, 31601247, 33476716]; carbamazepine [PMID 25979313]; cobalt dichloride [PMID 19320972]; disodium selenite [PMID 24383545]; dorsomorphin [PMID 27188386]; doxorubicin [PMID 29803840]; ethylparaben [PMID 37690743]; fulvestrant [PMID 31601247]; methylmercury chloride [PMID 28001369]; phenylmercury acetate [PMID 26272509, 27188386]; sunitinib [PMID 31533062]; trichostatin A [PMID 24935251]; valproic acid [PMID 23179753, 24383497, 24935251, 25979313, 26272509, 27188386 and 1 more].
ADGRL4 is in a complex with RORA.